enabled by sod2 Drer
GO-CAM causal activity model. Organism: Danio rerio.
Gene products: sod2

Activities:
1. superoxide dismutase activity, enabled by sod2 [direct assay: PMID 19501168]